Activation of NOXA and translocation to mitochondria
Signed pathway graph from Reactome. Organism: Homo sapiens.

DP-1:E2F1 complex activates transcription of (+) PMAIP1
PMAIP1 activates or gives rise to (+) PMAIP1

Genes (2): E2F1, PMAIP1